(2E,5E)-dodeca-2,5-dienoyl-CoA (cpd33881) in ModelSEED biochemistry

formula C33H50N7O17P3S, charge -4, mass 941.776; SMILES CCCCCC/C=C/C/C=C/C(=O)SCCNC(=O)CCNC(=O)[C@H](O)C(C)(C)COP(=O)([O-])OP(=O)([O-])OC[C@H]1O[C@@H](n2cnc3c(N)ncnc32)[C@H](O)[C@@H]1OP(=O)([O-])[O-]; InChIKey ZSJRXHRCABOSNC-UOVVPLBNSA-J

Synonyms: (2E,5E)-dodecadienoyl-CoA; 2-trans, 5-trans-dodecadienoyl-CoA

MetaCyc CPD-15689

Formed in:
- (3Z,5E)-dodeca-3,5-dienoyl-CoA <=> (2E,5E)-dodeca-2,5-dienoyl-CoA (rxn41878)
- (3R)-hydroxy-5-trans-dodecenoyl-CoA <=> H2O + (2E,5E)-dodeca-2,5-dienoyl-CoA (rxn47453)